Drug metabolism - other enzymes in Xylella fastidiosa
Subsystem of Oliveira2022 - GSM Model of the Xylella fastidiosa’s_iMS508 (BioModels MODEL2205020002), a genome-scale metabolic model of Xylella fastidiosa. It holds 26 reactions and 12 genes.

reaction | equation | compartment | EC | gene rule | PMID
ATP+5-Fluorouridinediphosphate<=>ADP+5-Fluorouridinetriphosphate | ATP + 5-Fluorouridine diphosphate ⇌ ADP + 5-Fluorouridine triphosphate | extracellular | 2.7.4.6 | ndk | -
NPC+H2O<=>SN-38+4-Amino-1-piperidinecarboxylicacid | NPC + H2O ⇌ SN-38 + 4-Amino-1-piperidinecarboxylic acid | extracellular | 3.1.1.1 | B9J09_RS06730 or B9J09_RS10560 | -
Irinotecan+H2O<=>SN-38+1,4'-Bipiperidine-1'-carboxylicacid | Irinotecan + H2O ⇌ 1,4\'-Bipiperidine-1\'-carboxylic acid + SN-38 | extracellular | 3.1.1.1 | B9J09_RS10560 or B9J09_RS06730 | -
Isoniazid+H2O<=>Isonicotinicacid+Hydrazine | Isoniazid + H2O ⇌ Isonicotinic acid + Hydrazine | cytoplasmic | 3.1.1.1 | B9J09_RS06730 or B9J09_RS10560 | -
N-Acetylisoniazid+H2O<=>Acetylhydrazine+Isonicotinicacid | N-Acetylisoniazid + H2O ⇌ Isonicotinic acid + Acetylhydrazine | cytoplasmic | 3.1.1.1 | B9J09_RS06730 or B9J09_RS10560 | -
Capecitabine+H2O<=>5'-Deoxy-5-fluorocytidine+1-Pentanol+CO2 | Capecitabine + H2O ⇌ 5\'-Deoxy-5-fluorocytidine + CO2 + 1-Pentanol | extracellular | 3.1.1.1 | B9J09_RS06730 or B9J09_RS10560 | -
Thioguanine+5-Phospho-alpha-D-ribose1-diphosphate<=>6-Thioguanosinemonophosphate+Diphosphate | Thioguanine + 5-Phospho-alpha-D-ribose 1-diphosphate ⇌ Diphosphate + 6-Thioguanosine monophosphate | cytoplasmic | 2.4.2.8 | B9J09_RS03245 | -
6-Thioxanthine5'-monophosphate+ATP+L-Glutamine+H2O<=>6-Thioguanosinemonophosphate+AMP+Diphosphate+L-Glutamate | L-Glutamine + ATP + H2O + 6-Thioxanthine 5\'-monophosphate ⇌ Diphosphate + AMP + L-Glutamate + 6-Thioguanosine monophosphate | cytoplasmic | 6.3.5.2 | B9J09_RS02915 or B9J09_RS02200 | -
Irinotecan+H2O<=>SN-38+1,4'-Bipiperidine-1'-carboxylicacid | H2O + Irinotecan ⇌ 1,4\'-Bipiperidine-1\'-carboxylic acid + SN-38 | periplasmic | 3.1.1.1 | B9J09_RS06730 or B9J09_RS10560 | -
NPC+H2O<=>SN-38+4-Amino-1-piperidinecarboxylicacid | NPC + H2O ⇌ 4-Amino-1-piperidinecarboxylic acid + SN-38 | periplasmic | 3.1.1.1 | B9J09_RS06730 or B9J09_RS10560 | -
ATP+5-Fluorodeoxyuridinediphosphate<=>ADP+5-Fluorodeoxyuridinetriphosphate | 5-Fluorodeoxyuridine diphosphate + ATP ⇌ ADP + 5-Fluorodeoxyuridine triphosphate | extracellular | 2.7.4.6 | ndk | -
Isoniazid+Hydrogenperoxide+H+<=>Isonicotinoylradical+Diimine+2H2O | Isoniazid + Hydrogen peroxide + H+ ⇌ Diimine + 2 H2O + Isonicotinoyl radical | cytoplasmic | 1.11.1.21, 1.11.2.2 | katG | -
5-Fluorodeoxyuridinetriphosphate+H2O<=>5-Fluorodeoxyuridinemonophosphate+Diphosphate | 5-Fluorodeoxyuridine triphosphate + H2O ⇌ Diphosphate + 5-Fluorodeoxyuridine monophosphate | cytoplasmic | 3.6.1.23 | dut | -
N-Acetylisoniazid+H2O<=>Acetylhydrazine+Isonicotinicacid | N-Acetylisoniazid + H2O ⇌ Acetylhydrazine + Isonicotinic acid | periplasmic | 3.1.1.1 | B9J09_RS06730 or B9J09_RS10560 | -
Isoniazid+H2O<=>Isonicotinicacid+Hydrazine | Isoniazid + H2O ⇌ Isonicotinic acid + Hydrazine | periplasmic | 3.1.1.1 | B9J09_RS06730 or B9J09_RS10560 | -
5-Fluorodeoxyuridinediphosphate+Thioredoxindisulfide+H2O<=>5-Fluorouridinediphosphate+Thioredoxin | Thioredoxin disulfide + H2O + 5-Fluorodeoxyuridine diphosphate ⇌ 5-Fluorouridine diphosphate + Thioredoxin | cytoplasmic | 1.17.4.1 | B9J09_RS08730 and B9J09_RS08735 | -
6-Mercaptopurine+5-Phospho-alpha-D-ribose1-diphosphate<=>6-Thioinosine-5'-monophosphate+Diphosphate | 6-Mercaptopurine + 5-Phospho-alpha-D-ribose 1-diphosphate ⇌ Diphosphate + 6-Thioinosine-5\'-monophosphate | cytoplasmic | 2.4.2.8 | B9J09_RS03245 | -
6-Thioinosine-5'-monophosphate+NAD++H2O<=>6-Thioxanthine5'-monophosphate+NADH+H+ | 6-Thioinosine-5\'-monophosphate + NAD+ + H2O ⇌ NADH + 6-Thioxanthine 5\'-monophosphate + H+ | cytoplasmic | 1.1.1.205 | B9J09_RS02910 | -
Isoniazid+H2O<=>Isonicotinicacid+Hydrazine | Isoniazid + H2O ⇌ Isonicotinic acid + Hydrazine | extracellular | 3.1.1.1 | B9J09_RS10560 or B9J09_RS06730 | -
N-Acetylisoniazid+H2O<=>Acetylhydrazine+Isonicotinicacid | N-Acetylisoniazid + H2O ⇌ Isonicotinic acid + Acetylhydrazine | extracellular | 3.1.1.1 | B9J09_RS10560 or B9J09_RS06730 | -
NPC+H2O<=>SN-38+4-Amino-1-piperidinecarboxylicacid | NPC + H2O ⇌ SN-38 + 4-Amino-1-piperidinecarboxylic acid | cytoplasmic | 3.1.1.1 | B9J09_RS10560 or B9J09_RS06730 | -
Irinotecan+H2O<=>SN-38+1,4'-Bipiperidine-1'-carboxylicacid | H2O + Irinotecan ⇌ SN-38 + 1,4\'-Bipiperidine-1\'-carboxylic acid | cytoplasmic | 3.1.1.1 | B9J09_RS06730 or B9J09_RS10560 | -
Capecitabine+H2O<=>5'-Deoxy-5-fluorocytidine+1-Pentanol+CO2 | H2O + Capecitabine ⇌ CO2 + 5\'-Deoxy-5-fluorocytidine + 1-Pentanol | periplasmic | 3.1.1.1 | B9J09_RS06730 or B9J09_RS10560 | -
6-Methylmercaptopurine+5-Phospho-alpha-D-ribose1-diphosphate<=>6-Methylthiopurine5'-monophosphateribonucleotide+Diphosphate | 5-Phospho-alpha-D-ribose 1-diphosphate + 6-Methylmercaptopurine ⇌ Diphosphate + 6-Methylthiopurine 5\'-monophosphate ribonucleotide | cytoplasmic | 2.4.2.8 | B9J09_RS03245 | -
5-FU+5-Phospho-alpha-D-ribose1-diphosphate<=>5-Fluorouridinemonophosphate+Diphosphate | 5-FU + 5-Phospho-alpha-D-ribose 1-diphosphate ⇌ Diphosphate + 5-Fluorouridine monophosphate | cytoplasmic | 2.4.2.10 | B9J09_RS00660 | -
Capecitabine+H2O<=>5'-Deoxy-5-fluorocytidine+1-Pentanol+CO2 | H2O + Capecitabine ⇌ 5\'-Deoxy-5-fluorocytidine + 1-Pentanol + CO2 | cytoplasmic | 3.1.1.1 | B9J09_RS06730 or B9J09_RS10560 | -

Genes: ndk, B9J09_RS06730, B9J09_RS10560, B9J09_RS02910, B9J09_RS03245, katG, dut, B9J09_RS08730, B9J09_RS08735, B9J09_RS02915, B9J09_RS02200, B9J09_RS00660